L-methionyl--Membrane-Protein (cpd37290) in ModelSEED biochemistry

formula C5H11NORS, charge 1, mass 0.0; SMILES *C(=O)[C@@H]([NH3+])CCSC

Synonyms: (2S)-2-ammonio-4-(methylsulfanyl)butanoyl; (2S)-2-azaniumyl-4-(methylsulfanyl)butanoyl; L-methionyl(1+); L-methionyl(1+) group; N-terminal L-methionine residue; a [protein] N-terminal L-methionine; a [tubulin N-terminal L-methionine; an N-terminal L-methionyl-[protein]

MetaCyc L-methionyl--Membrane-Protein, METHIONYL-PEPTIDE, N-terminal-Met-Tubulin; ChEBI 64731

Formed in:
- H2O + FORMYL-L-METHIONYL-PEPTIDE <=> Formate + L-methionyl--Membrane-Protein (rxn48573, EC 3.5.1.88, EC-3.5.1.88)
Consumed in:
- Acetyl-CoA + L-methionyl--Membrane-Protein <=> CoA + H+ + N-Ac-L-Met-L-Lys-Membrane-Protein (rxn42225, EC 2.3.1.259)